ncoa4 (ZFIN:ZDB-GENE-040426-689)
Organism: Danio rerio
Type: Gene Ontology causal activity model

Annotated activities:
- ncoa4 acts causally upstream of or within erythrocyte differentiation [mutant phenotype: PMID 26436293]
Other statements:
- ncoa4 has no recorded location [no data found: GO_REF:0000015]